Reaction: Phosphate + NAD+ + L-Glutamate 5-semialdehyde <-> NADH + H+ + L-Glutamyl 5-phosphate (SABIO-RK)
MetaNetX Reaction: MNXR99898

Pseudomonas aeruginosa: glutamate-5-semialdehyde dehydrogenase (EC 1.2.1.41).
  - L-Glutamate 5-semialdehyde + NAD+ + Phosphate => L-Glutamyl 5-phosphate + H+ + NADH; rate law Michaelis-Menten; pH 6.5, 30 °C; Km(NAD+) 0.00036 M, concentration(unknown compound) 0.6 to 1.2 mg/ml, concentration(Phosphate) 0.05 M, concentration(L-Glutamate 5-semialdehyde) 0.002 to 0.003 M, concentration(NAD+) 0 to 0.001 M
  - L-Glutamate 5-semialdehyde + Phosphate + NAD+ => H+ + L-Glutamyl 5-phosphate + NADH; rate law Michaelis-Menten; pH 6.5, 30 °C; concentration(L-Glutamate 5-semialdehyde) 0.002 to 0.003 M, concentration(NAD+) 0.001 M, concentration(unknown compound) 0.6 to 1.2 mg/ml, Km(L-Glutamate 5-semialdehyde) 0.008 M
  - NAD+ + L-Glutamate 5-semialdehyde + Phosphate => NADH + L-Glutamyl 5-phosphate + H+; rate law Competitive inhibition; pH 6.5, 30 °C; Ki(3-(Phosphonoacetylamido)-L-alanine) 0.0046 M